Protoheme biosynthesis in Anoxybacillus flavithermus (strain DSM 21510 / WK1)

Class: Porphyrin-containing compound metabolism

Member: Coproporphyrin III ferrochelatase, gene cpfC (Aflv_2279), UniProt B7GF12, EC 4.99.1.9
  coproporphyrin III + Fe(2+) => Fe-coproporphyrin III + 2 H(+) [RHEA:49572]
  Location: Cytoplasm
  Function: Involved in coproporphyrin-dependent heme b biosynthesis. Catalyzes the insertion of ferrous iron into coproporphyrin III to form Fe-coproporphyrin III.
  Evidence for the pathway: by sequence model
